DNA polymerase delta subunit 2 (gene POLD2, UniProt P49005, HMDBP11715, locus 7p13); also called DNA polymerase delta subunit p50

Organism: Homo sapiens
Specific function: The function of the small subunit is not yet clear.

Reactions
Deoxynucleoside triphosphate + DNA(n) = Pyrophosphate + DNA(n + 1) (experimental data)
reaction R00375 (experimental data)
reaction R00376 (experimental data)
reaction R00377 (experimental data)
reaction R00378 (experimental data)

Pathways
Base excision repair (map03410); DNA replication (map03030); Homologous recombination (map03440); Human T-cell leukemia virus 1 infection (map05166); Mismatch repair (map03430); Nucleotide excision repair (map03420); Purine metabolism (map00230); Pyrimidine metabolism (map00240)

Associated metabolites
Pyrophosphate; Deoxyadenosine triphosphate; dGTP; dCTP; Thymidine 5'-triphosphate

Gene Ontology
Biological process: telomere maintenance via semi-conservative replication; DNA strand elongation involved in DNA replication; transcription-coupled nucleotide-excision repair; nucleotide-excision repair, DNA gap filling; telomere maintenance via recombination; S phase of mitotic cell cycle; base-excision repair
Cellular component: nucleoplasm
Molecular function: DNA-directed DNA polymerase activity; DNA binding